Relations of Homo sapiens UNC5B in PhosphoSitePlus, through Pathway Commons

UNC5B has its phosphorylation controlled by STK4 [PMID 32929029].